Pathway figure: From HLA-B27 to spondyloarthritis: a journey through the ER
Paper: From HLA-B27 to spondyloarthritis: a journey through the ER. Robert A. Colbert, et al. Immunol Rev. ;233(1):181-202. PMC2912611, F8
Automatic matches of the figure's words to Homo sapiens gene names (unchecked): ERAP1, IL23R, TH

Caption: Cytokines that upregulate the MHC class I expression and assembly pathway, such as IFNs and/or TNF-α, may trigger an UPR in antigen-presenting cells of HLA-B27-expressing individuals when a critical threshold of misfolding is reached. ERAP1 polymorphisms could influence the efficiency of HLA-B27 folding, its propensity to misfold, and/or its peptide repertoire, through its effect on peptide trimming in the ER. The UPR will polarize cells responding to PRR agonists toward the production of greater amounts of IL-23 over IL-12, which in turn provides a stimulus for Th17 survival and activation in individuals with permissive IL23R polymorphisms. Th17 cells are shown producing IFN-γ, which has been documented in several situations, but would also be expected to come from Th1 cells. IL-1 locus polymorphisms (possibly IL1A) could play a role in Th17 development as well as in other inflammatory processes. This schema is meant as a framework to provide testable hypotheses regarding the role of various polymorphic susceptibility genes in the pathogenesis of spondyloarthritis. Additional susceptibility genes that fit within this schema are being identified (unpublished data). This figure is reproduced in a modified form from “Molecular Mechanisms of Spondyloarthropathies”, edited by Carlos López-Larrea and Roberto Diaz-Peña (c2009 Landes Bioscience and Springer Science+Business Media) with permission.
